pathway: Pyrimidine metabolism

ModelSEED model template for Gram-positive bacteria, version 7. Each reaction is followed by the functional roles that bring it into a model.

ATP + 2'-Deoxy-5-hydroxymethylcytidine-5'-diphosphate => ADP + 2'-Deoxy-5-hydroxymethylcytidine-5'-triphosphate (rxn00107; conditional)
  requires: Nucleoside diphosphate kinase (EC 2.7.4.6)
ADP + 2'-Deoxy-5-hydroxymethylcytidine-5'-diphosphate <=> ATP + H+ + 5-Hydroxymethyldeoxycytidylate (rxn00108; conditional)
H2O + 5-10-Methylenetetrahydrofolate + dCMP <=> Tetrahydrofolate + 5-Hydroxymethyldeoxycytidylate (rxn01223; conditional)
  requires: Deoxycytidylate 5-hydroxymethyltransferase (EC 2.1.2.8)
H2O + UDP => Phosphate + 2 H+ + UMP (rxn00116; conditional)
  requires: Putative periplasmic protein YibQ, distant homology with nucleoside diphosphatase and polysaccharide deacetylase
ATP + H+ + UMP <=> ADP + UDP (rxn00119; conditional)
  requires: Uridylate kinase (EC 2.7.4.-) OR Uridine monophosphate kinase (EC 2.7.4.22) OR Uridylate kinase (EC 2.7.4.22)
ATP + UDP <=> ADP + UTP (rxn00117; conditional)
  requires: Nucleoside diphosphate kinase (EC 2.7.4.6)
H2O + UTP => Phosphate + UDP + H+ (rxn00120; conditional)
H2O + CMP <=> ribose-5-phosphate + Cytosine (rxn00362; conditional)
  requires: Pyrimidine/purine nucleotide 5'-monophosphate nucleosidase PpnN (EC 3.2.2.4) (EC 3.2.2.10)
H2O + H+ + Cytosine => NH3 + Uracil (rxn00717; conditional)
  requires: Cytosine deaminase (EC 3.5.4.1)
Uracil + ribose-5-phosphate => H2O + Pseudouridine 5'-phosphate (rxn00776; conditional)
  requires: (Pseudouridine 5'-phosphate glycosidase AND Pseudouridine 5'-phosphate glycosidase (EC 4.2.1.70)) OR Ribosomal small subunit pseudouridine synthase A (EC 4.2.1.70) OR tRNA pseudouridine synthase B (EC 4.2.1.70) OR Ribosomal large subunit pseudouridine synthase D (EC 4.2.1.70) OR Ribosomal large subunit pseudouridine synthase A (EC 4.2.1.70) OR Ribosomal large subunit pseudouridine synthase B (EC 4.2.1.70) OR Ribosomal large subunit pseudouridine synthase C (EC 4.2.1.70) OR tRNA pseudouridine synthase A (EC 4.2.1.70)
ATP + Pseudouridine => ADP + H+ + Pseudouridine 5'-phosphate (rxn02375; conditional)
  requires: Pseudouridine kinase (EC 2.7.1.83)
H2O + CMP => Phosphate + Cytidine (rxn00363; conditional)
  requires: 5'-nucleotidase (EC 3.1.3.5) OR 5-nucleotidase SurE (EC 3.1.3.5) OR Exopolyphosphatase (EC 3.6.1.11)
ATP + Cytidine => ADP + CMP + H+ (rxn00365; conditional)
  requires: Uridine kinase (EC 2.7.1.48) [C1] OR Uridine kinase (EC 2.7.1.48)
ATP + CMP + H+ <=> ADP + CDP (rxn00364; conditional)
  requires: Cytidylate kinase (EC 2.7.4.14) OR Cytidylate kinase (EC 2.7.4.25)
H2O + CDP => Phosphate + CMP + 2 H+ (rxn00366; conditional)
  requires: Putative periplasmic protein YibQ, distant homology with nucleoside diphosphatase and polysaccharide deacetylase
H2O + 2 ATP + L-Glutamine + H2CO3 => 2 ADP + Phosphate + L-Glutamate + 2 H+ + Carbamoylphosphate (rxn00414; conditional)
  requires: Carbamoyl-phosphate synthase small chain (EC 6.3.5.5) AND Carbamoyl-phosphate synthase large chain (EC 6.3.5.5) AND Carbamoyl-phosphate synthase large chain B (EC 6.3.5.5)
L-Aspartate + Carbamoylphosphate => Phosphate + H+ + N-Carbamoyl-L-aspartate (rxn01018; conditional)
  requires: Aspartate carbamoyltransferase (EC 2.1.3.2) OR Aspartate carbamoyltransferase regulatory chain (PyrI)
H2O + S-Dihydroorotate <=> H+ + N-Carbamoyl-L-aspartate (rxn01465; conditional)
  requires: Dihydroorotase (EC 3.5.2.3)
H+ + Orotidylic acid => CO2 + UMP (rxn00710; conditional)
  requires: Orotidine 5'-phosphate decarboxylase (EC 4.1.1.23)
H2O + UMP => Phosphate + Uridine (rxn00708; conditional)
  requires: 5'-nucleotidase (EC 3.1.3.5) OR 5-nucleotidase SurE (EC 3.1.3.5) OR Exopolyphosphatase (EC 3.6.1.11)
ATP + Uridine => ADP + H+ + UMP (rxn00709; conditional)
  requires: Uridine kinase (EC 2.7.1.48) [C1] OR Uridine kinase (EC 2.7.1.48)
Uracil + PRPP => PPi + H+ + UMP (rxn00711; conditional)
  requires: Pyrimidine operon regulatory protein PyrR AND Uracil phosphoribosyltransferase (EC 2.4.2.9)
O2 + Uracil + FMNH2 => FMN + (Z)-3-Ureidoacrylate peracid + H+ (rxn16776; conditional)
  requires: Pyrimidine monooxygenase RutA (EC 1.14.99.46)
H2O + (Z)-3-Ureidoacrylate peracid <=> H+ + Carbamate + (Z)-3-Peroxyaminoacrylate (rxn16794; conditional)
  requires: Peroxyureidoacrylate/ureidoacrylate amidohydrolase RutB (EC 3.5.1.110)
Aminoacrylate + H+ => (Z)-3-Peroxyaminoacrylate (rxn16828; conditional)
  requires: Putative aminoacrylate peracid reductase RutC @ RidA/YER057c/UK114 superfamily protein AND Putative aminoacrylate peracid reductase RutC
H2O + UppppU => UTP + H+ + UMP (rxn00714; conditional)
  requires: Bis(5'-nucleosyl)-tetraphosphatase (asymmetrical) (EC 3.6.1.17)
UTP + Cytidine => UDP + CMP + H+ (rxn00368; conditional)
  requires: Uridine kinase (EC 2.7.1.48) [C1] OR Uridine kinase (EC 2.7.1.48)
NAD + Hydrouracil <=> NADH + H+ + Uracil (rxn00719; conditional)
  requires: NAD-dependent dihydropyrimidine dehydrogenase subunit PreT (EC 1.3.1.1) AND NAD-dependent dihydropyrimidine dehydrogenase subunit PreA (EC 1.3.1.1)
NADP + Hydrouracil <=> NADPH + H+ + Uracil (rxn00720; conditional)
  requires: Dihydropyrimidine dehydrogenase [NADP+] (EC 1.3.1.2)
Phosphate + Uridine <=> Uracil + Ribose 1-phosphate (rxn01366; conditional)
  requires: Pyrimidine-nucleoside phosphorylase (EC 2.4.2.2) OR Uridine phosphorylase (EC 2.4.2.3) OR Uridine phosphorylase
Phosphate + Cytidine <=> Cytosine + Ribose 1-phosphate (rxn01648; conditional)
  requires: Pyrimidine-nucleoside phosphorylase (EC 2.4.2.2)
H2O + Cytidine <=> D-Ribose + Cytosine (rxn01541; conditional)
  requires: Non-specific ribonucleoside hydrolase RihC AND Pyrimidine-specific ribonucleoside hydrolase RihA (EC 3.2.-.-) AND Pyrimidine-specific ribonucleoside hydrolase RihB (EC 3.2.2.8) AND Pyrimidine-specific ribonucleoside hydrolase RihA
H2O + H+ + 5-Methylcytosine => NH3 + Thymine (rxn01025; conditional)
  requires: Cytosine deaminase (EC 3.5.4.1)
NAD + Dihydrothymine <=> NADH + H+ + Thymine (rxn01027; conditional)
  requires: NAD-dependent dihydropyrimidine dehydrogenase subunit PreT (EC 1.3.1.1) AND NAD-dependent dihydropyrimidine dehydrogenase subunit PreA (EC 1.3.1.1)
NADP + Dihydrothymine <=> NADPH + H+ + Thymine (rxn01028; conditional)
  requires: Dihydropyrimidine dehydrogenase [NADP+] (EC 1.3.1.2)
Phosphate + Thymidine <=> Thymine + deoxyribose-1-phosphate (rxn01146; conditional)
  requires: Pyrimidine-nucleoside phosphorylase (EC 2.4.2.2) OR Thymidine phosphorylase (EC 2.4.2.4)
Phosphate + Deoxyuridine <=> Uracil + deoxyribose-1-phosphate (rxn01799; conditional)
  requires: Purine nucleoside phosphorylase (EC 2.4.2.1) OR Pyrimidine-nucleoside phosphorylase (EC 2.4.2.2)
O2 + S-Dihydroorotate => H2O2 + Orotate (rxn01360; conditional)
NAD + S-Dihydroorotate <=> NADH + H+ + Orotate (rxn01361; conditional)
  requires: Dihydroorotate dehydrogenase (NAD(+)), electron transfer subunit (EC 1.3.1.14) OR Dihydroorotate dehydrogenase (NAD(+)), catalytic subunit (EC 1.3.1.14)
PRPP + Orotate => PPi + H+ + Orotidylic acid (rxn01362; conditional)
  requires: Orotate phosphoribosyltransferase (EC 2.4.2.10)
H2O + Hydrouracil => H+ + 3-Ureidopropanoate (rxn01626; conditional)
  requires: Dihydropyrimidinase (EC 3.5.2.2)
H2O + 2 H+ + 3-Ureidopropanoate => CO2 + NH3 + beta-Alanine (rxn00654; conditional)
  requires: Beta-ureidopropionase (EC 3.5.1.6)
H2O + Dihydrothymine => H+ + 3-Ureidoisobutyrate (rxn02190; conditional)
  requires: Dihydropyrimidinase (EC 3.5.2.2)
H2O + 2 H+ + 3-Ureidoisobutyrate => CO2 + NH3 + 3-Aminoisobutanoate (rxn03188; conditional)
  requires: Beta-ureidopropionase (EC 3.5.1.6)
H2O + 2',3'-Cyclic UMP => H+ + 3'-UMP (rxn02522; conditional)
  requires: 2',3'-cyclic-nucleotide 2'-phosphodiesterase (EC 3.1.4.16)
H2O + 3'-UMP => Phosphate + Uridine (rxn01367; conditional)
UTP + Uridine => UDP + H+ + UMP (rxn00712; conditional)
  requires: Uridine kinase (EC 2.7.1.48) [C1] OR Uridine kinase (EC 2.7.1.48) OR Uridine kinase, type 2 (EC 2.7.1.48)
GTP + Uridine => GDP + H+ + UMP (rxn00713; conditional)
  requires: Uridine kinase (EC 2.7.1.48) [C1] OR Uridine kinase (EC 2.7.1.48)
ITP + Uridine <=> H+ + IDP + UMP (rxn00715; conditional)
  requires: Uridine kinase (EC 2.7.1.48) [C1] OR Uridine kinase (EC 2.7.1.48)
ITP + Cytidine <=> CMP + H+ + IDP (rxn00707; conditional)
  requires: Uridine kinase (EC 2.7.1.48)
H2O + 2',3'-Cyclic CMP => H+ + 3'-CMP (rxn02762; conditional)
  requires: 2',3'-cyclic-nucleotide 2'-phosphodiesterase (EC 3.1.4.16)
H2O + 3'-CMP => Phosphate + Cytidine (rxn01704; conditional)
GTP + Cytidine => GDP + CMP + H+ (rxn00369; conditional)
  requires: Uridine kinase (EC 2.7.1.48) [C1] OR Uridine kinase (EC 2.7.1.48)
H2O + H+ + Malonylurea <=> Malonuric acid (rxn06105; conditional)
H2O + Malonuric acid <=> H+ + Urea + Malonate (rxn07445; conditional)
2 H2O + 5-Methylbarbiturate <=> 2 H+ + Urea + Methylmalonate (rxn11578; conditional)
Fumarate + S-Dihydroorotate <=> Succinate + Orotate (rxn13251; gapfilling)
S-Dihydroorotate + Chinone <=> Orotate + Quinol (rxn14299; conditional)
NADP + Hydracrylic acid <=> NADPH + H+ + 3-Oxopropanoate (rxn16149; conditional)
  requires: 3-hydroxypropionate dehydrogenase (EC 1.1.1.298) AND Probable malonic semialdehyde reductase RutE (EC 1.1.1.298)
H2O + H+ + Aminoacrylate <=> NH3 + 3-Oxopropanoate (rxn16829; conditional)
  requires: Possible hydrolase or acyltransferase RutD in novel pyrimidine catabolism pathway
H2O + Ureidoacrylate => H+ + Carbamate + Aminoacrylate (rxn16826; conditional)
  requires: Peroxyureidoacrylate/ureidoacrylate amidohydrolase RutB (EC 3.5.1.110)
H2O + CTP => PPi + CMP + 2 H+ (rxn00367; conditional)
  requires: Nucleoside triphosphate pyrophosphohydrolase MazG (EC 3.6.1.8)
H2O + CTP + H+ => NH3 + UTP (rxn00407; conditional)
  requires: Deoxycytidine triphosphate deaminase (EC 3.5.4.13)
ATP + NH3 + UTP => ADP + Phosphate + CTP + 2 H+ (rxn00410; conditional)
  requires: CTP synthase (EC 6.3.4.2)
H2O + CTP => Phosphate + H+ + CDP (rxn00408; conditional)
ATP + CDP <=> ADP + CTP (rxn00409; conditional)
  requires: Nucleoside diphosphate kinase (EC 2.7.4.6)
CTP + trdrd => H2O + dCTP + trdox (rxn05235; conditional)
  requires: Ribonucleotide reductase of class III (anaerobic), large subunit (EC 1.17.4.2)
H2O + dCTP => PPi + 2 H+ + dCMP (rxn01222; conditional)
H2O + H+ + dCMP => NH3 + dUMP (rxn01217; conditional)
  requires: dCMP deaminase (EC 3.5.4.12)
ATP + H+ + dUMP <=> ADP + dUDP (rxn01517; conditional)
  requires: Thymidylate kinase (EC 2.7.4.9)
ATP + dUDP <=> ADP + dUTP (rxn01678; conditional)
  requires: Nucleoside diphosphate kinase (EC 2.7.4.6)
H2O + dUTP => PPi + 2 H+ + dUMP (rxn01519; conditional)
  requires: Deoxyuridine 5'-triphosphate nucleotidohydrolase (EC 3.6.1.23)
5-10-Methylenetetrahydrofolate + dUMP => dTMP + Dihydrofolate (rxn01520; conditional)
  requires: Thymidylate synthase (EC 2.1.1.45)
H2O + dTMP => Phosphate + Thymidine (rxn01145; conditional)
  requires: 5'-nucleotidase (EC 3.1.3.5) OR 5-nucleotidase SurE (EC 3.1.3.5) OR Exopolyphosphatase (EC 3.6.1.11)
ATP + Thymidine => ADP + H+ + dTMP (rxn01143; conditional)
  requires: Thymidine kinase (EC 2.7.1.21)
ATP + H+ + dTMP <=> ADP + dTDP (rxn01513; conditional)
  requires: Thymidylate kinase (EC 2.7.4.9)
H2O + dTDP => Phosphate + 2 H+ + dTMP (rxn01511; conditional)
H2O + ATP + L-Glutamine + UTP => ADP + Phosphate + L-Glutamate + CTP + 2 H+ (rxn00412; conditional)
  requires: CTP synthase (EC 6.3.4.2)
H2O + UTP => PPi + 2 H+ + UMP (rxn00463; conditional)
  requires: Nucleoside triphosphate pyrophosphohydrolase MazG (EC 3.6.1.8)
dATP + Uridine <=> H+ + UMP + dADP (rxn01129; conditional)
  requires: Uridine kinase (EC 2.7.1.48) [C1] OR Uridine kinase (EC 2.7.1.48) OR Uridine kinase, type 2 (EC 2.7.1.48)
dATP + Cytidine <=> CMP + H+ + dADP (rxn01128; conditional)
  requires: Uridine kinase (EC 2.7.1.48) [C1] OR Uridine kinase (EC 2.7.1.48) OR Uridine kinase, type 2 (EC 2.7.1.48)
H2O + Uridine <=> Uracil + D-Ribose (rxn00797; conditional)
  requires: Non-specific ribonucleoside hydrolase RihC AND Pyrimidine-specific ribonucleoside hydrolase RihA (EC 3.2.-.-) AND Pyrimidine-specific ribonucleoside hydrolase RihB (EC 3.2.2.8) AND Pyrimidine-specific ribonucleoside hydrolase RihA
H2O + dCMP => Phosphate + Deoxycytidine (rxn01218; conditional)
  requires: 5'-nucleotidase (EC 3.1.3.5) OR 5-nucleotidase SurE (EC 3.1.3.5) OR Nucleotidase YfbR, HD superfamily OR Exopolyphosphatase (EC 3.6.1.11)
ATP + Deoxycytidine => ADP + H+ + dCMP (rxn01220; conditional)
  requires: Deoxycytidine kinase (EC 2.7.1.74)
ATP + H+ + dCMP <=> ADP + dCDP (rxn01219; conditional)
  requires: Cytidylate kinase (EC 2.7.4.14) OR Cytidylate kinase (EC 2.7.4.25)
H2O + dCDP => Phosphate + 2 H+ + dCMP (rxn01221; conditional)
H2O + H+ + Cytidine => NH3 + Uridine (rxn01368; conditional)
  requires: Cytidine deaminase (EC 3.5.4.5)
dGTP + Uridine <=> H+ + UMP + dGDP (rxn01370; conditional)
  requires: Uridine kinase (EC 2.7.1.48) [C1] OR Uridine kinase (EC 2.7.1.48) OR Uridine kinase, type 2 (EC 2.7.1.48)
dGTP + Cytidine <=> CMP + H+ + dGDP (rxn01510; conditional)
  requires: Uridine kinase (EC 2.7.1.48) [C1] OR Uridine kinase (EC 2.7.1.48) OR Uridine kinase, type 2 (EC 2.7.1.48)
ATP + dTDP <=> ADP + TTP (rxn01512; conditional)
  requires: Nucleoside diphosphate kinase (EC 2.7.4.6)
H2O + TTP => Phosphate + H+ + dTDP (rxn01514; conditional)
TTP + Cytidine => CMP + H+ + dTDP (rxn01515; conditional)
  requires: Uridine kinase (EC 2.7.1.48) [C1] OR Uridine kinase (EC 2.7.1.48) OR Uridine kinase, type 2 (EC 2.7.1.48)
Uridine + TTP => H+ + UMP + dTDP (rxn01516; conditional)
  requires: Uridine kinase (EC 2.7.1.48) [C1] OR Uridine kinase (EC 2.7.1.48) OR Uridine kinase, type 2 (EC 2.7.1.48)
Uridine + dCTP <=> H+ + UMP + dCDP (rxn01674; conditional)
  requires: Uridine kinase (EC 2.7.1.48) [C1] OR Uridine kinase (EC 2.7.1.48) OR Uridine kinase, type 2 (EC 2.7.1.48)
ATP + dCDP <=> ADP + dCTP (rxn01673; conditional)
  requires: Nucleoside diphosphate kinase (EC 2.7.4.6)
H2O + H+ + dCTP => NH3 + dUTP (rxn01672; conditional)
  requires: Deoxycytidine triphosphate deaminase (EC 3.5.4.13)
H2O + dUTP => Phosphate + H+ + dUDP (rxn01677; conditional)
UDP + trdrd => H2O + dUDP + trdox (rxn06075; conditional)
  requires: (Ribonucleotide reductase of class Ia (aerobic), beta subunit (EC 1.17.4.1) AND Ribonucleotide reductase of class Ia (aerobic), alpha subunit (EC 1.17.4.1)) OR (Ribonucleotide reductase of class Ib (aerobic), alpha subunit (EC 1.17.4.1) AND Ribonucleotide reductase of class Ib (aerobic), beta subunit (EC 1.17.4.1)) OR Ribonucleotide reduction protein NrdI
UTP + trdrd => H2O + dUTP + trdox (rxn05236; conditional)
  requires: Ribonucleotide reductase of class III (anaerobic), large subunit (EC 1.17.4.2)
Uridine + dUTP <=> H+ + UMP + dUDP (rxn01679; conditional)
  requires: Uridine kinase (EC 2.7.1.48) [C1] OR Uridine kinase (EC 2.7.1.48) OR Uridine kinase, type 2 (EC 2.7.1.48)
ATP + Deoxyuridine => ADP + H+ + dUMP (rxn01518; conditional)
  requires: Thymidine kinase (EC 2.7.1.21)
H2O + dUMP => Phosphate + Deoxyuridine (rxn01521; conditional)
  requires: 5'-nucleotidase (EC 3.1.3.5) OR 5-nucleotidase SurE (EC 3.1.3.5) OR Exopolyphosphatase (EC 3.6.1.11)
dCTP + Cytidine <=> CMP + H+ + dCDP (rxn01705; conditional)
  requires: Uridine kinase (EC 2.7.1.48) [C1] OR Uridine kinase (EC 2.7.1.48) OR Uridine kinase, type 2 (EC 2.7.1.48)
CDP + trdrd => H2O + dCDP + trdox (rxn06076; conditional)
  requires: (Ribonucleotide reductase of class Ia (aerobic), beta subunit (EC 1.17.4.1) AND Ribonucleotide reductase of class Ia (aerobic), alpha subunit (EC 1.17.4.1)) OR (Ribonucleotide reductase of class Ib (aerobic), alpha subunit (EC 1.17.4.1) AND Ribonucleotide reductase of class Ib (aerobic), beta subunit (EC 1.17.4.1)) OR Ribonucleotide reduction protein NrdI
dUTP + Cytidine <=> CMP + H+ + dUDP (rxn01706; conditional)
  requires: Uridine kinase (EC 2.7.1.48) [C1] OR Uridine kinase (EC 2.7.1.48) OR Uridine kinase, type 2 (EC 2.7.1.48)
H2O + H+ + Deoxycytidine => NH3 + Deoxyuridine (rxn01800; conditional)
  requires: Cytidine deaminase (EC 3.5.4.5)
5-10-Methylenetetrahydrofolate + dUMP + FADH2 <=> FAD + H+ + Tetrahydrofolate + dTMP (rxn04464; conditional)
  requires: Thymidylate synthase (FAD) (EC 2.1.1.148)
2 H2O + dCTP => PPi + NH3 + H+ + dUMP (rxn05059; conditional)
  requires: Deoxycytidine triphosphate deaminase (EC 3.5.4.30) (dUMP-forming)
NADPH + H+ + 5-10-Methylenetetrahydrofolate + dUMP <=> NADP + Tetrahydrofolate + dTMP (rxn37797; conditional)
  requires: Thymidylate synthase ThyX (EC 2.1.1.148)
NADPH + H+ + trdox <=> NADP + trdrd (rxn05289; conditional)
  requires: Thioredoxin reductase (EC 1.8.1.9)